Relations of Homo sapiens RASGRF2 in NCI Pathway Interaction Database, through Pathway Commons
The pairs below are inferred automatically from reactions and complexes. Any citations are for those, not for the pair itself.

RASGRF2 changes the state of RAC1 [PMID 7479768, 7721814, 7753201, 7980444, 8276860, 8297393 and 161 more].